PPEF1: pathway-derived functional interactions
Reactome functional interaction network. Organism: Homo sapiens.

PPEF1 acts on and is inhibited (-) by [catalysis, inhibition] RHO.
PPEF1 is inhibited by (-) [inhibition] SAG.